SynGO synapse annotation of P2ry2
GO-CAM causal activity model. Organism: Rattus norvegicus.
Rationale: The paper defines pharmacological finger print to implicate P2Y receptors in modulation of transmitter release. Selected figures independently show subcellular fractionation/western blotting and immunocytochemical staining of isolated synaptosomes. Using commercial antibodies characterized for selective signal upon recombinant expression of cDNA the authors evidence both pre (Figure 5C) and post (6B) synaptic localization. 27/10/2017 Pim - The functional data shown in Figs.1-3 is not specific at the gene paralog level. Gene level involvement is inferred from the integration of gene expression data that assumes that the effects shown with non-specific pharmacological tools are mediated by the gene with the highest expression. - I agree to making this BP annotation w/o direct gene level intervention to capture the involvement of purinergic receptors at the synapse. - Two annotations will be made in this phase of the project relating to the data in Fig.3 ('regulation of presynaptic cytosolic calcium levels (GO:0099509)') and in Fig.1-2 ('regulation of SV exocytosis') - The signaling role of the receptors ('purinergic receptor signaling pathway (GO:0035587)') will be implemented in next phase of the project.. Experimental description: Materials and methods: Male Wistar (6-8 weeks of age 140-160g; Harlan Iberica, Barcelona, Spain) were used throughout this study.......
Gene products: P2ry2

Annotated activities:
1. activity of P2ry2 [cell fractionation, genetically encoded fluorescent electrophysiology assay, immunodetection assay, pharmacological assay, qualitative western immunoblotting, radioisotope assay, wide-field fluorescence microscopy: PMID 16000618]
   part of: regulation of presynaptic cytosolic calcium ion concentration (occurs in glutamatergic synapse (part of hippocampal formation)) [PMID 16000618]